Caption: Ulysses’ voyage as a metaphor for the diagnostic pathway of the patient with suspected coronary artery disease. At the end of the first round of this odyssey, the cumulative cost is more than 100 times a simple exercise-electrocardiography. The cumulative radiation dose is that of more than 4,000 chest x-rays. The cumulative damage (including acute, subacute, and long-term risks) will cause a serious health detriment (including infarction, renal insufficiency, or cancer) in about 5–10% of patients.
Paper: The Risks of Inappropriateness in Cardiac Imaging. Eugenio Picano. Int J Environ Res Public Health. 2009 May;6(5):1649-1664. PMC2697934, F2
Pathway figure: Ulysses’ voyage as a metaphor for the diagnostic pathway of the patient with suspected coronary artery disease
